Type: protein
Organism: Homo sapiens

Curated causal relations that act on it:
1. CSNK2A1 (Casein kinase II subunit alpha) acts, with unknown effect, on [this protein] by phosphorylation at Ser250 (SLKEEDEsDDDNM), Ser243 (AEKYAKEsLKEEDES).
  Evidence (PMID 8619999; in vitro): Several C8 protein constructs allow the location of the CKII phosphorylation sites to be the COOH terminal portion of the protein, and direct mutational analyses show that Ser-243 and Ser-250 are the residues of the C8 subunit phosphorylated by CKII. The in vitro phosphorylation of the proteasome by CKII does not affect its proteolytic activity (on proteins or fluorogenic synthetic peptides), therefore suggesting its involvement in the interaction of the proteasome with other cellular proteins, i.e. in the formation of the 26S complex and/or in the interaction with the nuclear translocation machinery.

Regulated entity: PSMA3
Identifier: P25788
Protein name: Proteasome subunit alpha type-3